Organism: Synechococcus sp. (strain JA-3-3Ab) (Cyanobacteria bacterium Yellowstone A-Prime)

Sub-pathway: isopentenyl diphosphate from 1-deoxy-D-xylulose 5-phosphate
Step 1 of 6: 1-deoxy-D-xylulose 5-phosphate reductoisomerase, gene dxr (CYA_0193), UniProt Q2JXQ9, EC 1.1.1.267
  1-deoxy-D-xylulose 5-phosphate + NADPH + H(+) => 2-C-methyl-D-erythritol 4-phosphate + NADP(+) [RHEA:13717]
  Cofactors: Mg(2+), Mn(2+)
  Evidence for the pathway: by sequence model
Step 2 of 6: 2-C-methyl-D-erythritol 4-phosphate cytidylyltransferase, gene ispD (CYA_1505), UniProt Q2JUE5, EC 2.7.7.60
  2-C-methyl-D-erythritol 4-phosphate + CTP + H(+) = 4-CDP-2-C-methyl-D-erythritol + diphosphate [RHEA:13429]
  Evidence for the pathway: by sequence model
Step 3 of 6: 4-diphosphocytidyl-2-C-methyl-D-erythritol kinase, gene ispE (CYA_0285), UniProt Q2JQU4, EC 2.7.1.148
  4-CDP-2-C-methyl-D-erythritol + ATP = 4-CDP-2-C-methyl-D-erythritol 2-phosphate + ADP + H(+) [RHEA:18437]
  Evidence for the pathway: by sequence model
Step 4 of 6: 2-C-methyl-D-erythritol 2,4-cyclodiphosphate synthase, gene ispF (CYA_0267), UniProt Q2JXJ4, EC 4.6.1.12
  4-CDP-2-C-methyl-D-erythritol 2-phosphate = 2-C-methyl-D-erythritol 2,4-cyclic diphosphate + CMP [RHEA:23864]
  Cofactors: a divalent metal cation
  Function: Involved in the biosynthesis of isopentenyl diphosphate (IPP) and dimethylallyl diphosphate (DMAPP), two major building blocks of isoprenoid compounds. Catalyzes the conversion of 4-diphosphocytidyl-2-C-methyl-D-erythritol 2-phosphate (CDP-ME2P) to 2-C-methyl-D-erythritol 2,4-cyclodiphosphate (ME-CPP) with a corresponding release of cytidine 5-monophosphate (CMP).
  Evidence for the pathway: by sequence model
Step 5 of 6: 4-hydroxy-3-methylbut-2-en-1-yl diphosphate synthase (ferredoxin), gene ispG (CYA_2387), UniProt Q2JS69, EC 1.17.7.1
  (2E)-4-hydroxy-3-methylbut-2-enyl diphosphate + 2 oxidized [2Fe-2S]-[ferredoxin] + H2O = 2-C-methyl-D-erythritol 2,4-cyclic diphosphate + 2 reduced [2Fe-2S]-[ferredoxin] + H(+) [RHEA:26119]
  Cofactors: [4Fe-4S] cluster
  Evidence for the pathway: by sequence model

Pathway: isopentenyl diphosphate biosynthesis via DXP pathway (isoprenoid biosynthesis) in Synechococcus sp. (strain JA-3-3Ab) (Cyanobacteria bacterium Yellowstone A-Prime).
